MNXR167642: reaction in the MetaNetX namespace

Reaction: (3R)-hydroxy-(17Z,20Z,23Z,26Z,29Z)-dotriacontapentaenoyl-CoA + NADP(+) = 3-oxo-(17Z,20Z,23Z,26Z,29Z)-dotriacontapentaenoyl-CoA + H(+) + NADPH
Mass and charge balanced.
Compounds:
- (3R)-hydroxy-(17Z,20Z,23Z,26Z,29Z)-dotriacontapentaenoyl-CoA (MNXM146002; chebi:76473), C53H84N7O18P3S, charge -4, SMILES CC/C=C\C/C=C\C/C=C\C/C=C\C/C=C\CCCCCCCCCCCCC[C@@H](O)CC(=O)SCCNC(=O)CCNC(=O)[C@H](O)C(C)(C)COP(=O)([O-])OP(=O)([O-])OC[C@H]1O[C@@H](N2C=NC3=C2N=CN=C3N)[C@H](O)[C@@H]1OP(=O)([O-])[O-]
- NADP(+) (MNXM5; chebi:58349), C21H25N7O17P3, charge -3, SMILES NC(=O)C1=CC=C[N+]([C@@H]2O[C@H](COP(=O)([O-])OP(=O)([O-])OC[C@H]3O[C@@H](N4C=NC5=C4N=CN=C5N)[C@H](OP(=O)([O-])[O-])[C@@H]3O)[C@@H](O)[C@H]2O)=C1
- 3-oxo-(17Z,20Z,23Z,26Z,29Z)-dotriacontapentaenoyl-CoA (MNXM146095; chebi:74254), C53H82N7O18P3S, charge -4, SMILES CC/C=C\C/C=C\C/C=C\C/C=C\C/C=C\CCCCCCCCCCCCCC(=O)CC(=O)SCCNC(=O)CCNC(=O)[C@H](O)C(C)(C)COP(=O)([O-])OP(=O)([O-])OC[C@H]1O[C@@H](N2C=NC3=C2N=CN=C3N)[C@H](O)[C@@H]1OP(=O)([O-])[O-]
- H(+) (MNXM1; mnx:PROTON), H, charge 1, SMILES [H+]
- NADPH (MNXM738702; chebi:57783), C21H26N7O17P3, charge -4, SMILES NC(=O)C1=CN([C@@H]2O[C@H](COP(=O)([O-])OP(=O)([O-])OC[C@H]3O[C@@H](N4C=NC5=C4N=CN=C5N)[C@H](OP(=O)([O-])[O-])[C@@H]3O)[C@@H](O)[C@H]2O)C=CC1

The same reaction in each source database:
- Rhea 39519: 3-oxo-(17Z,20Z,23Z,26Z,29Z)-dotriacontapentaenoyl-CoA + NADPH + H(+) = (3R)-hydroxy-(17Z,20Z,23Z,26Z,29Z)-dotriacontapentaenoyl-CoA + NADP(+)
